EC 1.2.1.31: L-aminoadipate-semialdehyde dehydrogenase (BRENDA) (part 2 of 2)

Struys, E.A; Jakobs, C. Alpha-aminoadipic semialdehyde is the biomarker for pyridoxine dependent epilepsy caused by alpha-aminoadipic semialdehyde dehydrogenase deficiency (2007), Mol. Genet. Metab., 91, 405.
Organisms: Homo sapiens
Variants: alpha-AASA dehydrogenase deficiency is characterised by increases of alpha-aminoadipic semialdehyde in urine, plasma and cerebrospinal fluid
Application: medicine (alpha-AASA dehydrogenase deficiency results in pyridoxine dependent epilepsy. Patients show pathogenic mutations in the ALDH7A1 gene. Increase of alpha-AASA in urine of patients with alpha-AASA dehydrogenase deficiency makes this biomarker preferable towards the measurement of pipecolic acid, which shows non-specificity)
Names used: alpha-AASA dehydrogenase; alpha-aminoadipic semialdehyde dehydrogenase

Struys, E.A.; Jakobs, C. Metabolism of lysine in alpha-aminoadipic semialdehyde dehydrogenase-deficient fibroblasts: evidence for an alternative pathway of pipecolic acid formation (2010), FEBS Lett., 584, 181-186.
Organisms: Homo sapiens
Substrates and products: L-alpha-aminoadipate-semialdehyde + NAD(P)+ + H2O -> L-alpha-aminoadipate + NAD(P)H + H+
Cofactors: NAD(P)+
Function: malfunction (alpha-AASA dehydrogenase deficiency results in the accumulation of pathognomonic alpha-aminoadipic semialdehyde (in cerebrospinal fluid, plasma and urine) and pipecolic acid (cerebrospinal fluid and plasma) in affected patients)
Source tissue: fibroblast
Names used: alpha-AASA dehydrogenase; alpha-aminoadipic semialdehyde dehydrogenase; antiquitin

Korasick, D.A.; White, T.A.; Chakravarthy, S.; Tanner, J.J. NAD+ promotes assembly of the active tetramer of aldehyde dehydrogenase 7A1 (2018), FEBS Lett., 592, 3229-3238 .
Organisms: Homo sapiens
Protein: ALDH7A1 (P49419)
Natural substrates and products: alpha-aminoadipate semialdehyde + NAD(P)+ + H2O -> L-2-aminoadipate + NAD(P)H + H+
Cofactors: NAD+ (NAD+-binding promotes assembly of the ALDH7A1 tetramer)
Function: malfunction (mutations in the ALDH7A1 gene can cause the autosomal recessive metabolic disease pyridoxine-dependent epilepsy (PDE), which is characterized by seizure activity within days of birth. Although PDE symptoms can be mitigated with high doses of pyridoxine (vitamin B6) and a lysine-restricted diet, many patients have long-lasting and untreatable cognitive disability. The molecular basis of PDE is thought to be due to a buildup of DELTA1-piperideine-6-carboxylate, the cyclic form of the aldehyde substrate of ALDH7A1); metabolism (human aldehyde dehydrogenase 7A1 (ALDH7A1) catalyzes the final step in lysine catabolism, the NAD+-dependent oxidation of alpha-aminoadipate semialdehyde to alpha-aminoadipate); physiological function (the catalytically active oligomer of ALDH7A1 is assembled on demand in response to cofactor availability)
Subunits: dimer (2 * 54000, quantitative sedimentation analysis); ALDH7A1 forms a dimer-of-dimers tetramer both in crystallo and in solution. NAD+-binding promotes assembly of the ALDH7A1 tetramer and enhances ALDH7A1 tetramerization at micromolar enzyme concentrations. The apoenzyme is mainly dimeric. NAD+-bound ALDH7A1 is predominantly tetrameric. The tetramer is the active form of the enzyme. The catalytically active oligomer of ALDH7A1 is assembled on demand in response to cofactor availability. The major peaks correspond to Mr of 110 kDa and 184 kDa, which are both below the theoretical Mr of the tetramer (222 kDa), consistent with an intermediate exchange regime in which free dimer exists in solution simultaneously with a dimer-tetramer equilibrium. The minor species at 2.7S (54 kDa) likely represents a monomer (theoretical Mr of 56 kDa); tetramer (4 * 54000, quantitative sedimentation analysis)
Molecular weight: wild-type ALDH7A1 in the absence of any substrates is subjected to SEC-MALS-SAXS analysis using three nominal loading concentrations in the range of 2-8 mg/ml (18-72 microM by dimer Mr). Results of the MALS experiment show the average in-solution Mr increases from 134 kDa to 158 kDa with increasing protein load concentration, consistent with a concentration-dependent dimer-tetramer equilibrium. For reference, the dimer Mr is 111 kDa. Wild-type ALDH7A1 in the absence of any substrates is subjected to SEC-MALS-SAXS analysis using three nominal loading concentrations in the range of 2-8 mg/ml (18-72 microM by dimer Mr). Results of the MALS experiment show the average in-solution Mr increases from 134 kDa to 158 kDa with increasing protein load concentration, consistent with a concentration-dependent dimer-tetramer equilibrium; 110000 Da (dimeric enzyme, gel filtration and mass spectrometry); 184000 Da (tetrameric enzyme, gel filtration and mass spectrometry); 222000 Da (tetrameric enzyme, about, sequence calculation)
Names used: aldehyde dehydrogenase 7A1; Aldh7a1

Arruda, P.; Barreto, P. Lysine catabolism through the saccharopine pathway enzymes and intermediates involved in plant responses to abiotic and biotic stress (2020), Front. Plant Sci., 11, 587 .
Organisms: Arabidopsis thaliana
Substrates and products: alpha-aminoadipate semialdehyde + NAD+ + H2O -> alpha-aminoadipate + NADH + H+; alpha-aminoadipate semialdehyde + NADP+ + H2O -> alpha-aminoadipate + NADPH + H+
Cofactors: AMP; NADP+
Expression: up-regulated (increased intracellular free lysine induces the transcriptional upregulation of the enzyme gene)
Names used: AASADH; alpha-aminoadipate semialdehyde dehydrogenase

Coughlin, C.R.; Tseng, L.A.; Abdenur, J.E.; Ashmore, C.; Boemer, F.; Bok, L.A.; Boyer, M.; Buhas, D.; Clayton, P.T.; Das, A.; Dekker, H.; Evangeliou, A.; Feillet, F.; Footitt, E.J.; Gospe, S.M.; Hartmann, H.; Kara, M.; Kristensen, E.; Lee, J.; Lilje, R.; Longo, N.; Lunsing, R.J.; Mills, P.; Papadopoulou, M.T. Consensus guidelines for the diagnosis and management of pyridoxine-dependent epilepsy due to alpha-aminoadipic semialdehyde dehydrogenase deficiency (2021), J. Inherit. Metab. Dis., 44, 178-192 .
Organisms: Homo sapiens
Protein: ALDH7A1 (P49419)
Natural substrates and products: (S)-2-amino-6-oxohexanoate + NAD+ + H2O -> L-2-aminoadipate + NADH + H+; (S)-2-amino-6-oxohexanoate + NADP+ + H2O -> L-2-aminoadipate + NADPH + H+
Function: malfunction (enzyme deficiency causes pyridoxine-dependent epilepsy); metabolism (key enzyme in lysine oxidation)
Names used: Aldh7a1; alpha-AASA dehydrogenase; alpha-aminoadipic semialdehyde dehydrogenase; antiquitin